Relations of Homo sapiens ASS1 in HumanCyc, through Pathway Commons
Pathway Commons derived these pairs by rule from the database's reactions. Any PMIDs belong to those reactions, and may not test the pair.

ASS1 catalyses a step that follows the step catalysed by ACY3 [PMID 518841, 6766737]; AGA [PMID 518841, 6766737, 10571008]; ASPA [PMID 518841, 6766737, 16669630, 17027983, 17194761, 17496144 and 4 more]; ASPG [PMID 518841, 6766737, 17496144, 18263583, 18323623, 19006241 and 2 more]; ASRGL1 [PMID 518841, 6766737, 17496144, 18263583, 18323623, 19006241 and 4 more]; DDAH1 [PMID 518841, 6766737, 9874257, 17496144, 18171027, 18263583 and 5 more]; DDAH2 [PMID 518841, 6766737]; GOT1 [PMID 518841, 6766737, 7460273]; GOT1L1 [PMID 518841, 6766737]; SLC1A1 [PMID 518841, 6766737]; SLC1A2 [PMID 518841, 6766737]; SLC1A6 [PMID 518841, 6766737].
ASS1 catalyses a step that precedes the step catalysed by AK1 [PMID 518841, 6766737]; AK2 [PMID 518841, 5484814, 6182143, 6766737, 17496144, 18263583 and 2 more]; AK3 [PMID 518841, 6766737]; AK4 [PMID 518841, 6766737]; AK5 [PMID 518841, 6766737, 10215863]; AK7 [PMID 518841, 6766737]; AK8 [PMID 518841, 6766737]; AMPD1 [PMID 518841, 1429593, 6766737, 9857047, 17496144, 18263583 and 2 more]; AMPD2 [PMID 518841, 1429593, 6766737, 7646062, 9857047, 15646034 and 4 more]; AMPD3 [PMID 518841, 1429593, 6766737, 9857047, 17496144, 18263583 and 2 more]; NT5C1A [PMID 518841, 6766737, 8967393, 11133996]; NT5C1B [PMID 518841, 6766737, 11690631, 12750059, 17496144, 18263583 and 2 more]; NT5C2 [PMID 518841, 6766737]; NT5C3A [PMID 518841, 6766737]; NT5E [PMID 518841, 6766737].